Pathway figure: Aspartyl Proteinases of Eukaryotic Microbial Pathogens: From Eating to Heating
Paper: Aspartyl Proteinases of Eukaryotic Microbial Pathogens: From Eating to Heating. Antonio Cassone, et al. PLoS Pathog. 2016 Dec;12(12):e1005992. PMC5179018, F3
Automatic matches of the figure's words to Homo sapiens gene names (unchecked): APCS, SH2D1A, IL18, ELK3, PSAP, LRRCC1, IFNK, IFNW1, IFNA1, IFNA2, IFNA4, IFNA5, IFNA6, IFNA7, IFNA8, IFNA10, IFNA13, IFNA14, IFNA16, IFNA17, IFNA21, IFNB1, NLRP3, NFKB1, RELA, RELB, REL, NFKB2, STS, PYCARD, CASP1, CASP2, CASP4, CASP5, CASP6, CASP8, CASP9, CASP10, CASP12, CASP14, CASP3, CASP7

Caption: Sap2 and Sap6 activate the NLRP3 inflammasome pathway through an early cascade of events, causing upstream NLRP3 inflammasome activation and downstream caspase-1-mediated cytokine production. Late events depend on Sap endocytosis inducing the translocation of NF-κB (p50/p65) into the nucleus, pro-IL-1β and pro-IL-18 synthesis, then (through type I IFN production) caspase-11 activation that cooperates with the NLRP3 inflammasome in triggering downstream caspase-1-mediated cytokine production. For details about this proposed scheme of Sap/inflammasome/caspases activation, see [], [], and [].
